MNXR176545: RXN-12990.c

Reaction: H(+) (MNXM1) + O2 (MNXM735438) + N-hydroxy-L-hexahomomethionine (MNXM736765) + NADPH (MNXM738702) = NADP(+) (MNXM5) + N,N-dihydroxy-L-hexahomomethionine (MNXM736678) + H2O (WATER)
Mass and charge balanced.
Compounds:
- H(+) (MNXM1; mnx:PROTON), H, charge 1, SMILES [H+]
- O2 (MNXM735438; chebi:15379), O2, charge 0, SMILES O=O
- N-hydroxy-L-hexahomomethionine (MNXM736765; chebi:134672), C11H22NO3S, charge -1, SMILES CSCCCCCCCC[C@H](NO)C(=O)[O-]
- NADPH (MNXM738702; chebi:57783), C21H26N7O17P3, charge -4, SMILES NC(=O)C1=CN([C@@H]2O[C@H](COP(=O)([O-])OP(=O)([O-])OC[C@H]3O[C@@H](N4C=NC5=C4N=CN=C5N)[C@H](OP(=O)([O-])[O-])[C@@H]3O)[C@@H](O)[C@H]2O)C=CC1
- NADP(+) (MNXM5; chebi:58349), C21H25N7O17P3, charge -3, SMILES NC(=O)C1=CC=C[N+]([C@@H]2O[C@H](COP(=O)([O-])OP(=O)([O-])OC[C@H]3O[C@@H](N4C=NC5=C4N=CN=C5N)[C@H](OP(=O)([O-])[O-])[C@@H]3O)[C@@H](O)[C@H]2O)=C1
- N,N-dihydroxy-L-hexahomomethionine (MNXM736678; chebi:134673), C11H22NO4S, charge -1, SMILES CSCCCCCCCC[C@@H](C(=O)[O-])N(O)O
- H2O (WATER; mnx:WATER), H2O, charge 0, SMILES [H]O[H]
EC numbers: 1.14.13.-

The same reaction in each source database:
- ModelSEED rxn23293 (RXN-12990.c): NADPH + O2 + H+ + N-hydroxyhexahomomethioniate = H2O + NADP + N,N-dihydroxyhexahomomethioniate
